EC 2.4.2.60: cysteine-dependent adenosine diphosphate thiazole synthase

Reaction catalysed:
- [ADP-thiazole synthase]-L-cysteine + glycine + NAD(+) = [ADP-thiazole synthase]-dehydroalanine + ADP-5-ethyl-4-methylthiazole-2-carboxylate + nicotinamide + 3 H2O + 2 H(+)
Other names: ADP-thiazole synthase
Comments:
- This iron dependent enzyme, found in fungi, plants, and some archaea, is involved in the thiamine phosphate biosynthesis pathway.
- It is a single turn-over enzyme since the cysteine residue is not regenerated in vivo.
- The homologous enzyme in archaea (EC 2.4.2.59) uses sulfide as sulfur donor.
Class: Transferases (EC 2.-.-.-) > Glycosyltransferases (EC 2.4.-.-) > Pentosyltransferases (EC 2.4.2.-)
Rhea reactions: [ADP-thiazole synthase]-L-cysteine + glycine + NAD(+) = [ADP-thiazole synthase]-dehydroalanine + ADP-5-ethyl-4-methylthiazole-2-carboxylate + nicotinamide + 3 H2O + 2 H(+) (RHEA:55708)
Cofactors recorded on its proteins: Fe cation (37), Fe(2+) (7)
Pathways recorded on its proteins:
- Cofactor biosynthesis; thiamine diphosphate biosynthesis (7)

Swiss-Prot proteins (44 in 38 organisms):
- Aeropyrum pernix (strain ATCC 700893 / DSM 11879 / JCM 9820 / NBRC 100138 / K1): thi4 (Q9Y9Z0)
- Ajellomyces capsulatus (strain G186AR / H82 / ATCC MYA-2454 / RMSCC 2432) (Darling's disease fungus) (Histoplasma capsulatum): HCBG_06083 (C0NSF3)
- Alnus glutinosa (European alder) (Betula alnus var. glutinosa): THI1 (Q38709)
- Arabidopsis thaliana (Mouse-ear cress): THI1 (Q38814)
- Aspergillus fumigatus (strain ATCC MYA-4609 / CBS 101355 / FGSC A1100 / Af293) (Neosartorya fumigata): thiA (Q4WMX7)
- Aspergillus nidulans (strain FGSC A4 / ATCC 38163 / CBS 112.46 / NRRL 194 / M139) (Emericella nidulans): thiA (G5EAZ2)
- Aspergillus oryzae (strain ATCC 42149 / RIB 40) (Yellow koji mold): thiA (Q9UUZ9)
- Candida albicans (strain SC5314 / ATCC MYA-2876) (Yeast): THI4 (Q5ANB7)
- Candida albicans (strain WO-1) (Yeast): THI4 (C4YNP4)
- Chlamydomonas reinhardtii (Chlamydomonas smithii): THI1 (A8J9T5)
- Citrus sinensis (Sweet orange) (Citrus aurantium var. sinensis): THI1 (O23787)
- Coprinopsis cinerea (strain Okayama-7 / 130 / ATCC MYA-4618 / FGSC 9003) (Inky cap fungus) (Hormographiella aspergillata): CC1G_04976 (A8NSD1)
- Eremothecium gossypii (strain ATCC 10895 / CBS 109.51 / FGSC 9923 / NRRL Y-1056) (Yeast) (Ashbya gossypii): THI4 (Q75F65)
- Fusarium oxysporum (Fusarium vascular wilt): sti35 (P23618)
- Fusarium oxysporum f. sp. lycopersici (strain 4287 / CBS 123668 / FGSC 9935 / NRRL 34936) (Fusarium vascular wilt of tomato): sti35 (J9N5G7)
- Fusarium solani subsp. phaseoli (Nectria haematococca): sti35 (P23617)
- Fusarium vanettenii (strain ATCC MYA-4622 / CBS 123669 / FGSC 9596 / NRRL 45880 / 77-13-4) (Fusarium solani subsp. pisi): NECHADRAFT_61890 (C7Z8P6)
- Haloarcula marismortui (strain ATCC 43049 / DSM 3752 / JCM 8966 / VKM B-1809) (Halobacterium marismortui): thi4 (Q3V7Z9)
- Halobacterium salinarum (strain ATCC 29341 / DSM 671 / R1): thi4 (B0R884)
- Halobacterium salinarum (strain ATCC 700922 / JCM 11081 / NRC-1) (Halobacterium halobium): thi4 (Q9HMC7)
- Haloferax volcanii (strain ATCC 29605 / DSM 3757 / JCM 8879 / NBRC 14742 / NCIMB 2012 / VKM B-1768 / DS2) (Halobacterium volcanii): thi4 (D4GSS5)
- Haloquadratum walsbyi (strain DSM 16790 / HBSQ001): thi4 (Q18KP1)
- Mycosarcoma maydis (Corn smut fungus) (Ustilago maydis): UMAG_11400 (Q4PC85)
- Natronomonas pharaonis (strain ATCC 35678 / DSM 2160 / CIP 103997 / JCM 8858 / NBRC 14720 / NCIMB 2260 / Gabara) (Halobacterium pharaonis): thi4 (Q3IMI0)
- Neurospora crassa (strain ATCC 24698 / 74-OR23-1A / CBS 708.71 / DSM 1257 / FGSC 987): NCU06110 (Q1K6I4)
- Oryza sativa subsp. japonica (Rice): THI1 (Q7XXS4)
- Parastagonospora nodorum (strain SN15 / ATCC MYA-4574 / FGSC 10173) (Glume blotch fungus) (Phaeosphaeria nodorum): SNOG_05965 (Q0UQJ9)
- Physcomitrium patens (Spreading-leaved earth moss) (Physcomitrella patens): THI1-1 (A9RHX1), THI1-2 (A9SME1), THI1-3 (A9RHW6), THI1-4 (A9SMC8)
- Populus euphratica (Euphrates poplar): THI1 (P84548)
- Puccinia graminis f. sp. tritici (strain CRL 75-36-700-3 / race SCCL) (Black stem rust fungus): PGTG_01304 (E3JV98)
- Saccharomyces cerevisiae (strain ATCC 204508 / S288c) (Baker's yeast): THI4 (P32318)
- Schizosaccharomyces pombe (strain 972 / ATCC 24843) (Fission yeast): thi2 (P40998)
- Sclerotinia sclerotiorum (strain ATCC 18683 / 1980 / Ss-1) (White mold) (Whetzelinia sclerotiorum): SS1G_09727 (A7EWL8)
- Sorghum bicolor (Sorghum) (Sorghum vulgare): THI1-1 (C5XNN6), THI1-2 (C5X2M4)
- Uromyces fabae (Rust fungus): THI2 (Q9UVF8)
- Vitis vinifera (Grape): THI1-1 (F6H9A9), THI1-2 (F6H7K5)
- Yarrowia lipolytica (strain CLIB 122 / E 150) (Yeast) (Candida lipolytica): THI4 (Q3V7I4)
- Zea mays (Maize): THI1-1 (Q41738), THI1-2 (Q41739)
